A compound

Properties
* Formula: C6H10O7
* Exact mass: 194.0427
* Mol weight: 194.14

The compound described above: D-Taluronic acid
KEGG compound C21059
Also called: D-Talopyranuronic acid

Cross-references
* PubChem: 254816284
* ChEBI: 182517
* PDB-CCD: X0X[PDBj] X1X[PDBj]
